Organism: Photobacterium profundum (strain SS9)

Member: 3-deoxy-D-manno-octulosonic acid kinase, gene kdkA (PBPRA0210), UniProt Q6LVM6, EC 2.7.1.166
  an alpha-Kdo-(2->6)-lipid IVA + ATP = a 4-O-phospho-alpha-Kdo-(2->6)-lipid IVA + ADP + H(+) [RHEA:74271]
  Location: Cell inner membrane; Peripheral membrane protein; Cytoplasmic side
  Evidence for the pathway: by sequence model

Pathway: LPS core biosynthesis (bacterial outer membrane biogenesis) in Photobacterium profundum (strain SS9).
